MNXR164106: reaction in the MetaNetX namespace

Reaction: an excited state green fluorescent protein + a coelenteramide = a ground state green fluorescent protein + an excited coelenteramide monoanion
Not balanced or not checked.
Compounds:
- an excited state green fluorescent protein (MNXM1096801; metacycM:Excited-GFP)
- a coelenteramide (MNXM743851; metacycM:Coelenteramides), C19H14N3O*3, charge 0, SMILES [*]CC1=NC(C2=CC=C([*])C=C2)=CN=C1NC(=O)CC1=CC=C([*])C=C1
- a ground state green fluorescent protein (MNXM1096806; metacycM:GFP)
- an excited coelenteramide monoanion (MNXM742036; metacycM:CPD-20235), C19H13N3O*3, charge -1, SMILES [*]CC1=NC(C2=CC=C([*])C=C2)=CN=C1[N-]C(=O)CC1=CC=C([*])C=C1

The same reaction in each source database:
- MetaCyc RXN-18867: an excited coelenteramide monoanion + a ground state green fluorescent protein + H+ => an excited state green fluorescent protein + a coelenteramide
